Curated chemical-gene interactions, Comparative Toxicogenomics Database
Organism: Hepatus pudibundus

Effects on cell and tissue processes:
- [the compound co-treated with lead nitrate] results in increased cellular response to osmotic stress, in Gills, Cells, Cultured (PMID 22115908)
- [[the compound co-treated with lead nitrate] results in increased cellular response to osmotic stress] which results in increased negative regulation of cell volume, in Gills, Cells, Cultured (PMID 22115908)
- [the compound co-treated with lead nitrate] results in increased negative regulation of cell volume, in Gills, Cells, Cultured (PMID 22115908)

Compound: Ouabain (MeSH D010042)
